Reaction: ATP + 3,4-Dihydroxybenzoate <=> Diphosphate + (3,4-Dihydroxybenzoyl)adenylate
KEGG reaction R12576

[Equation]
ATP + 3,4-Dihydroxybenzoate <=> Diphosphate + (3,4-Dihydroxybenzoyl)adenylate

[Compounds]
- ATP (C00002, C10H16N5O13P3)
- Diphosphate (C00013, H4P2O7)
- 3,4-Dihydroxybenzoate (C00230, C7H6O4)
- (3,4-Dihydroxybenzoyl)adenylate (C20884, C17H18N5O10P)

[Pathways]
- Biosynthesis of various siderophores (map00975)
- Metabolic pathways (map01100)
- Biosynthesis of secondary metabolites (map01110)

[Modules]
- Petrobactin biosynthesis, spermidine => petrobactin (M01060)

[Enzymes]
- 3,4-dihydroxybenzoate---[aryl-carrier protein] ligase (EC 6.2.1.62)

[Orthologs]
- 3,4-dihydroxybenzoate---[aryl-carrier protein] ligase (asbC, K24110)

[Comment]
- the first step of two-step reaction (see R12575, R12576+R12577)

[Cross-references]
- RHEA: 62471
